Kinetic measurements of one enzymatic reaction
Homo sapiens: Acting on other nitrogenous compounds as donors (EC 1.7), MTARC1 (Q5VT66). Source: Functional characterization of protein variants encoded by nonsynonymous single nucleotide polymorphisms in MARC1 and MARC2 in healthy Caucasians (PMID 24423752).
  - forward direction; tissue blood; cofactor Molybdenum; rate law Michaelis-Menten; recombinant; pH 6, 37 °C; concentration(Benzamidoxime) 0.0001 to 0.005 M, concentration(NADH) 0.001 M, Km(Benzamidoxime) 0.0002 ± 0.0001 M, Vmax 1.75e-06 ± 3.833e-07 mol s^-1 g^-1, kcat/Km(Benzamidoxime) 1370 ± 430 M^-1 s^-1
  - forward direction; tissue blood; cofactor Molybdenum
  - forward direction; tissue blood; cofactor Molybdenum; rate law Michaelis-Menten; recombinant; pH 6, 37 °C; concentration(Benzamidoxime) 0.0001 to 0.005 M, Km(Benzamidoxime) 0.0002 ± 0 M, concentration(NADH) 0.001 M, kcat/Km(Benzamidoxime) 1370 ± 430 M^-1 s^-1, Vmax 1.767e-06 ± 4.167e-07 mol s^-1 g^-1
Homo sapiens: Acting on other nitrogenous compounds as donors (EC 1.7), MTARC2 (Q969Z3). Source: Functional characterization of protein variants encoded by nonsynonymous single nucleotide polymorphisms in MARC1 and MARC2 in healthy Caucasians (PMID 24423752).
  - forward direction; tissue blood; cofactor Molybdenum; rate law Michaelis-Menten; recombinant; pH 6, 37 °C; Km(Benzamidoxime) 0.0004 ± 0.0001 M, concentration(Benzamidoxime) 0.0001 to 0.005 M, concentration(NADH) 0.001 M, kcat/Km(Benzamidoxime) 890 ± 150 M^-1 s^-1, Vmax 1.983e-06 ± 5.667e-07 mol s^-1 g^-1
  - forward direction; tissue blood; cofactor Molybdenum
Homo sapiens: molybdenum cofactor sulfurtransferase (EC 2.8.1.9), MOCOS (Q96EN8). Source: Identification of the missing component in the mitochondrial benzamidoxime prodrug-converting system as a novel molybdenum enzyme (PMID 16973608).
  - forward direction; tissue liver; cofactor Molybdenum; rate law Michaelis-Menten; recombinant; pH 6, 37 °C; concentration(unknown compound) 0.9 mg/ml, Vmax 4e-09 mol s^-1 g^-1, concentration(Benzamidoxime) 0 to 0.0005 M, Km(Benzamidoxime) 1.5e-05 M, concentration(NADH) 0.001 M
Sus scrofa: molybdenum cofactor sulfurtransferase (EC 2.8.1.9), MTARC2 (P0C2C3), MTARC2 (A0A481BCG1). Source: Identification of the missing component in the mitochondrial benzamidoxime prodrug-converting system as a novel molybdenum enzyme (PMID 16973608).
  - forward direction; tissue liver; cofactor Molybdenum; rate law Michaelis-Menten; pH 6, 37 °C; concentration(NADH) 0.001 M, concentration(Benzamidoxime) 0 to 0.0005 M, Km(Benzamidoxime) 0.00018 M, concentration(unknown compound) 0.0016 mg/ml, Vmax 0.0002042 mol s^-1 g^-1
  - forward direction; tissue liver; inhibited by Vanadate; cofactor Molybdenum

Reaction: NADH + H+ + Benzamidoxime <-> NAD+ + H2O + Benzamidine (SABIO-RK)